Pyridoxine: biotransformation pathway (enviPath, EAWAG-BBD)

Pyridoxine and pyridoxamine are two forms of the water soluble vitamin-B6. Both compounds are composed of a pyridine base from which their names are derived. These compounds are used by both multi-cellular and unicellular life as secondary and primary nutritional source ([http://www.ncbi.nlm.nih.gov/pubmed/13806048|Burg et al., 1960]). Pyridoxal 5-phosphate (PLP) is the biologically active form used as an enzymatic cofactor. Toxicity in humans is rare and has only been observed at megadoses (14,000mg/kg), resulting in sensory neuropathy ([http://www.ncbi.nlm.nih.gov/pubmed/2992059|Ohnishi et al., 1985]). There are two distinct yet related bacterial pathways for the degradation of pyridoxine. The bacteria that carry out these reactions can use pyridoxine as their sole carbon source. The first step in each pathway is a dehydrogenation reaction; in pathway I it is at the 4 position, and in pathway II it is at the 5 position. After this step, both pathways proceed through a series of pyridine compounds before ring cleavage, but none of the pyridine intermediates are common to both pathways ([http://www.ncbi.nlm.nih.gov/pubmed/3771566|Nelson et al., 1986]).

Transformation steps:
1. Pyridoxine (CC1=C(C(=C(C=N1)CO)CO)O) => Pyridoxal (CC1=C(C(=C(C=N1)CO)C=O)O); rule bt0001-3568 SMIRKS [H][#8:2][C:1]([H:5])([H])[#1,#6:6]>>[H:5][#6:1](-[#1,#6:6])=[O:2]
2. Pyridoxine (CC1=C(C(=C(C=N1)CO)CO)O) => Isopyridoxal (CC1=C(C(=C(C=N1)C=O)CO)O); rule bt0001-3568 SMIRKS [H][#8:2][C:1]([H:5])([H])[#1,#6:6]>>[H:5][#6:1](-[#1,#6:6])=[O:2]
3. Pyridoxine (CC1=C(C(=C(C=N1)CO)CO)O) => Pyridoxal (CC1=C(C(=C(C=N1)CO)C=O)O); rule bt0001-3568 SMIRKS [H][#8:2][C:1]([H:5])([H])[#1,#6:6]>>[H:5][#6:1](-[#1,#6:6])=[O:2]
4. Pyridoxamine (CC1=C(C(=C(C=N1)CO)CN)O) => Pyridoxal (CC1=C(C(=C(C=N1)CO)C=O)O); rule bt0063-3938 SMIRKS [#1,#6:6][#7;X3;!$(NC1CC1)!$([N][C]=O)!$([!#8]CNC=O):1]([#1,#6:7])[#6;A;X4:2][H:3]>>[#1,#6:6][#7;X3:1]([#1,#6:7])[H:3].[#6;A:2]=O
5. Pyridoxal (CC1=C(C(=C(C=N1)CO)C=O)O) => 4-Pyridoxate (CC1=C(C(=C(C=N1)CO)C(=O)[O-])O); rule bt0003-1196 SMIRKS [H][#6:1](-[#6:5])=[O:4]>>[#6:5]-[#6:1](-[#8-])=[O:4]
6. Pyridoxal (CC1=C(C(=C(C=N1)CO)C=O)O) => 4-Pyridoxolactone (CC1=C(C2=C(C=N1)COC2=O)O)
7. Isopyridoxal (CC1=C(C(=C(C=N1)C=O)CO)O) => 5-Pyridoxolactone (CC1=C(C2=C(C=N1)C(=O)OC2)O)
8. 4-Pyridoxate (CC1=C(C(=C(C=N1)CO)C(=O)[O-])O) => 2-Methyl-3-hydroxy-5-formylpyridine-4-carboxylate (CC1=C(C(=C(C=N1)C=O)C(=O)[O-])O); rule bt0001-3568 SMIRKS [H][#8:2][C:1]([H:5])([H])[#1,#6:6]>>[H:5][#6:1](-[#1,#6:6])=[O:2]
9. 4-Pyridoxolactone (CC1=C(C2=C(C=N1)COC2=O)O) => 4-Pyridoxate (CC1=C(C(=C(C=N1)CO)C(=O)[O-])O); rule bt0024-2218 SMIRKS [#6:2]-[#8:1]-[#6:6](-[#1,#6:3])=[O:7]>>[H][#8]-[#6:2].[#8-:1]-[#6:6](-[#1,#6:3])=[O:7]
10. 5-Pyridoxolactone (CC1=C(C2=C(C=N1)C(=O)OC2)O) => 5-Pyridoxate (CC1=C(C(=C(C=N1)C(=O)[O-])CO)O); rule bt0024-2218 SMIRKS [#6:2]-[#8:1]-[#6:6](-[#1,#6:3])=[O:7]>>[H][#8]-[#6:2].[#8-:1]-[#6:6](-[#1,#6:3])=[O:7]
11. 2-Methyl-3-hydroxy-5-formylpyridine-4-carboxylate (CC1=C(C(=C(C=N1)C=O)C(=O)[O-])O) => 3-Hydroxy-2-methylpyridine-4,5-dicarboxylate (CC1=C(C(=C(C=N1)C(=O)[O-])C(=O)[O-])O); rule bt0003-1196 SMIRKS [H][#6:1](-[#6:5])=[O:4]>>[#6:5]-[#6:1](-[#8-])=[O:4]
12. 5-Pyridoxate (CC1=C(C(=C(C=N1)C(=O)[O-])CO)O) => 2-(Hydroxymethyl)-3-(acetamidomethylene)succinate (CC(=O)N/C=C(/C(CO)C(=O)[O-])\C(=O)[O-])
13. 3-Hydroxy-2-methylpyridine-4,5-dicarboxylate (CC1=C(C(=C(C=N1)C(=O)[O-])C(=O)[O-])O) => 3-Hydroxy-2-methylpyridine-5-carboxylate (CC1=NC=C(C=C1O)C(=O)[O-]); rule bt0051-3151 SMIRKS [O-]-[C](=O)-[c;!$(c1(C(=O)[O-])ccccn1)!$(c1(C(=O)[O-])cccnc1):1](:[#6,#7,#8,#16;a:5]):[c:6]>>[#6,#7,#8,#16;a:5]:[c:1]:[c:6]
14. 2-(Hydroxymethyl)-3-(acetamidomethylene)succinate (CC(=O)N/C=C(/C(CO)C(=O)[O-])\C(=O)[O-]) => Acetate (CC(=O)[O-])
15. 3-Hydroxy-2-methylpyridine-5-carboxylate (CC1=NC=C(C=C1O)C(=O)[O-]) => 2-(Acetamidomethylene)succinate (CC(=O)N/C=C(/CC(=O)[O-])\C(=O)[O-])
16. 2-(Acetamidomethylene)succinate (CC(=O)N/C=C(/CC(=O)[O-])\C(=O)[O-]) => Succinic semialdehyde (C(CC(=O)[O-])C=O)